Life cycle of CX26: CX26 can be co-translated and trafficked through the secretory route (standard life cycle)
Connexins and the Epithelial Tissue Barrier: A Focus on Connexin 26. Laura Garcia-Vega, et al. Biology (Basel). 2021 Jan;10(1):59. PMC7829877, Figure 3

Life cycle of CX26: CX26 can be co-translated and trafficked through the secretory route (standard life cycle). It can also be post-translationally incorporated into ER microsomes and trafficked by Golgi-independent pathway (alternative CX26 life cycle). GJIC mediated communication is indicated between cells and paracrine signalling permitting ATP release indicated via the open hemichannels.

Candidate Homo sapiens genes, from OCR of the figure and alias matching: IK, TG, GJB2
